1-Methyl-3-isobutylxanthine (part 1 of 34)
Homo sapiens, Comparative Toxicogenomics Database, MeSH D015056

1-Methyl-3-isobutylxanthine results in increased expression of mRNA:
- FABP4, LPL, PPARG, RETN, TNF (PMID 22645054)
- AREG (PMID 15284208)

1-Methyl-3-isobutylxanthine results in decreased expression of mRNA:
- ADIPOQ (PMID 22645054)
- ADRB2 (PMID 24705868)

1-Methyl-3-isobutylxanthine results in increased activity of protein:
- CFTR (PMID 12914781)
- ESR1 (PMID 28711546)

1-Methyl-3-isobutylxanthine results in increased susceptibility to protein:
- CGB3 (PMID 22461451)

1-Methyl-3-isobutylxanthine results in decreased activity of protein:
- CYP1A2 (PMID 11465391)

1-Methyl-3-isobutylxanthine results in decreased expression of protein:
- IL2RA (PMID 1709825)

1-Methyl-3-isobutylxanthine results in decreased activity of protein alternative form:
- SCG2 (PMID 9473216)

Interactions in context:
- [INS protein co-treated with Dexamethasone co-treated with 1-Methyl-3-isobutylxanthine co-treated with Indomethacin co-treated with bisphenol A] results in decreased expression of A2M mRNA (PMID 28628672)
- [INS protein co-treated with Dexamethasone co-treated with 1-Methyl-3-isobutylxanthine co-treated with Indomethacin co-treated with bisphenol S] results in decreased expression of A2M mRNA (PMID 28628672)
- [INS protein co-treated with Dexamethasone co-treated with 1-Methyl-3-isobutylxanthine co-treated with Indomethacin co-treated with bisphenol F] results in increased expression of AAMDC mRNA (PMID 28628672)
- [INS protein co-treated with Dexamethasone co-treated with 1-Methyl-3-isobutylxanthine co-treated with Indomethacin co-treated with bisphenol S] results in increased expression of AAMDC mRNA (PMID 28628672)
- [INS protein co-treated with Dexamethasone co-treated with 1-Methyl-3-isobutylxanthine co-treated with Indomethacin co-treated with bisphenol A] results in increased expression of AAMP mRNA (PMID 28628672)
- [INS protein co-treated with Dexamethasone co-treated with 1-Methyl-3-isobutylxanthine co-treated with Indomethacin co-treated with bisphenol A] results in decreased expression of ABCA11P mRNA (PMID 28628672)
- [INS protein co-treated with Dexamethasone co-treated with 1-Methyl-3-isobutylxanthine co-treated with Indomethacin co-treated with bisphenol F] results in decreased expression of ABCA11P mRNA (PMID 28628672)
- [INS protein co-treated with Dexamethasone co-treated with 1-Methyl-3-isobutylxanthine co-treated with Indomethacin co-treated with bisphenol S] results in decreased expression of ABCA11P mRNA (PMID 28628672)
- [INS protein co-treated with Dexamethasone co-treated with 1-Methyl-3-isobutylxanthine co-treated with Indomethacin co-treated with bisphenol F] results in increased expression of ABCB9 mRNA (PMID 28628672)
- [INS protein co-treated with Dexamethasone co-treated with 1-Methyl-3-isobutylxanthine co-treated with Indomethacin co-treated with bisphenol A] results in decreased expression of ABCC3 mRNA (PMID 28628672)
- [INS protein co-treated with Dexamethasone co-treated with 1-Methyl-3-isobutylxanthine co-treated with Indomethacin co-treated with bisphenol F] results in decreased expression of ABCC3 mRNA (PMID 28628672)
- [INS protein co-treated with Dexamethasone co-treated with 1-Methyl-3-isobutylxanthine co-treated with Indomethacin co-treated with bisphenol S] results in decreased expression of ABCC3 mRNA (PMID 28628672)
- [INS protein co-treated with Dexamethasone co-treated with 1-Methyl-3-isobutylxanthine co-treated with Indomethacin co-treated with bisphenol S] results in decreased expression of ABCC5 mRNA (PMID 28628672)
- [INS protein co-treated with Dexamethasone co-treated with 1-Methyl-3-isobutylxanthine co-treated with Indomethacin] results in increased expression of ABCD2 mRNA (PMID 28628672)
- [INS protein co-treated with Dexamethasone co-treated with 1-Methyl-3-isobutylxanthine co-treated with Indomethacin co-treated with bisphenol F] results in decreased expression of ABCF1 mRNA (PMID 28628672)
- [INS protein co-treated with Dexamethasone co-treated with 1-Methyl-3-isobutylxanthine co-treated with Indomethacin co-treated with bisphenol A] results in decreased expression of ABHD11 mRNA (PMID 28628672)
- [INS protein co-treated with Dexamethasone co-treated with 1-Methyl-3-isobutylxanthine co-treated with Indomethacin co-treated with bisphenol S] results in increased expression of ABHD17C mRNA (PMID 28628672)
- [INS protein co-treated with Dexamethasone co-treated with 1-Methyl-3-isobutylxanthine co-treated with Indomethacin co-treated with bisphenol F] results in decreased expression of ABHD2 mRNA (PMID 28628672)
- [INS protein co-treated with Dexamethasone co-treated with 1-Methyl-3-isobutylxanthine co-treated with Indomethacin co-treated with bisphenol S] results in decreased expression of ABHD2 mRNA (PMID 28628672)
- [INS protein co-treated with Dexamethasone co-treated with 1-Methyl-3-isobutylxanthine co-treated with Indomethacin co-treated with bisphenol A] results in increased expression of ABHD5 mRNA (PMID 28628672)
- [INS protein co-treated with Dexamethasone co-treated with 1-Methyl-3-isobutylxanthine co-treated with Indomethacin co-treated with bisphenol S] results in increased expression of ABHD5 mRNA (PMID 28628672)
- [INS protein co-treated with Dexamethasone co-treated with 1-Methyl-3-isobutylxanthine co-treated with Indomethacin co-treated with bisphenol A] results in decreased expression of ABI2 mRNA (PMID 28628672)
- [INS protein co-treated with Dexamethasone co-treated with 1-Methyl-3-isobutylxanthine co-treated with Indomethacin co-treated with bisphenol F] results in increased expression of ABI3 mRNA (PMID 28628672)
- [INS protein co-treated with Dexamethasone co-treated with 1-Methyl-3-isobutylxanthine co-treated with Indomethacin] results in decreased expression of ABI3BP mRNA (PMID 28628672)
- [INS protein co-treated with Dexamethasone co-treated with 1-Methyl-3-isobutylxanthine co-treated with Indomethacin co-treated with bisphenol F] results in decreased expression of ABL2 mRNA (PMID 28628672)
- [INS protein co-treated with Dexamethasone co-treated with 1-Methyl-3-isobutylxanthine co-treated with Indomethacin co-treated with bisphenol A] results in decreased expression of ABLIM2 mRNA (PMID 28628672)
- [INS protein co-treated with Dexamethasone co-treated with 1-Methyl-3-isobutylxanthine co-treated with Indomethacin] results in increased expression of ABLIM2 mRNA (PMID 28628672)
- [INS protein co-treated with Dexamethasone co-treated with 1-Methyl-3-isobutylxanthine co-treated with Indomethacin co-treated with bisphenol A] results in decreased expression of ABRACL mRNA (PMID 28628672)
- Orlistat inhibits the reaction [[Rosiglitazone co-treated with TF protein co-treated with INS protein co-treated with Dexamethasone co-treated with 1-Methyl-3-isobutylxanthine co-treated with Hydrocortisone co-treated with Triiodothyronine] results in increased expression of ACACA mRNA] (PMID 33476690)
- [Rosiglitazone co-treated with TF protein co-treated with INS protein co-treated with Dexamethasone co-treated with 1-Methyl-3-isobutylxanthine co-treated with Hydrocortisone co-treated with Triiodothyronine] results in increased expression of ACACA mRNA (PMID 33476690)
- Rosmarinic Acid inhibits the reaction [[Rosiglitazone co-treated with TF protein co-treated with INS protein co-treated with Dexamethasone co-treated with 1-Methyl-3-isobutylxanthine co-treated with Hydrocortisone co-treated with Triiodothyronine] results in increased expression of ACACA mRNA] (PMID 33476690)
- [INS protein co-treated with Dexamethasone co-treated with 1-Methyl-3-isobutylxanthine co-treated with Indomethacin] results in increased expression of ACACB mRNA (PMID 28628672)
- [INS protein co-treated with Dexamethasone co-treated with 1-Methyl-3-isobutylxanthine co-treated with Indomethacin co-treated with bisphenol S] results in decreased expression of ACAD8 mRNA (PMID 28628672)
- [INS protein co-treated with Dexamethasone co-treated with 1-Methyl-3-isobutylxanthine co-treated with Indomethacin co-treated with bisphenol A] results in decreased expression of ACAD9 mRNA (PMID 28628672)
- [INS protein co-treated with Dexamethasone co-treated with 1-Methyl-3-isobutylxanthine co-treated with Indomethacin co-treated with bisphenol F] results in decreased expression of ACAD9 mRNA (PMID 28628672)
- [INS protein co-treated with Dexamethasone co-treated with 1-Methyl-3-isobutylxanthine co-treated with Indomethacin co-treated with bisphenol A] results in decreased expression of ACAN mRNA (PMID 28628672)
- [INS protein co-treated with Dexamethasone co-treated with 1-Methyl-3-isobutylxanthine co-treated with Indomethacin co-treated with bisphenol F] results in decreased expression of ACAN mRNA (PMID 28628672)
- [INS protein co-treated with Dexamethasone co-treated with 1-Methyl-3-isobutylxanthine co-treated with Indomethacin co-treated with bisphenol S] results in decreased expression of ACAN mRNA (PMID 28628672)
- [INS protein co-treated with Dexamethasone co-treated with 1-Methyl-3-isobutylxanthine co-treated with Indomethacin co-treated with bisphenol F] results in decreased expression of ACAT1 mRNA (PMID 28628672)
- [INS protein co-treated with Dexamethasone co-treated with 1-Methyl-3-isobutylxanthine co-treated with Indomethacin co-treated with bisphenol S] results in decreased expression of ACAT1 mRNA (PMID 28628672)
- [INS protein co-treated with Dexamethasone co-treated with 1-Methyl-3-isobutylxanthine co-treated with Indomethacin co-treated with bisphenol F] results in decreased expression of ACBD5 mRNA (PMID 28628672)
- [INS protein co-treated with Dexamethasone co-treated with 1-Methyl-3-isobutylxanthine co-treated with Indomethacin co-treated with bisphenol S] results in decreased expression of ACBD5 mRNA (PMID 28628672)
- [INS protein co-treated with Dexamethasone co-treated with 1-Methyl-3-isobutylxanthine co-treated with Indomethacin co-treated with bisphenol A] results in increased expression of ACBD7 mRNA (PMID 28628672)
- [INS protein co-treated with Dexamethasone co-treated with 1-Methyl-3-isobutylxanthine co-treated with Indomethacin co-treated with bisphenol F] results in increased expression of ACBD7 mRNA (PMID 28628672)
- [INS protein co-treated with Dexamethasone co-treated with 1-Methyl-3-isobutylxanthine co-treated with Indomethacin co-treated with bisphenol A] results in decreased expression of ACIN1 mRNA (PMID 28628672)
- [INS protein co-treated with Dexamethasone co-treated with 1-Methyl-3-isobutylxanthine co-treated with Indomethacin co-treated with bisphenol F] results in decreased expression of ACIN1 mRNA (PMID 28628672)
- [INS protein co-treated with Dexamethasone co-treated with 1-Methyl-3-isobutylxanthine co-treated with Indomethacin co-treated with bisphenol S] results in decreased expression of ACIN1 mRNA (PMID 28628672)
- [INS protein co-treated with Dexamethasone co-treated with 1-Methyl-3-isobutylxanthine co-treated with Indomethacin co-treated with bisphenol F] results in increased expression of ACOT11 mRNA (PMID 28628672)
- [INS protein co-treated with Dexamethasone co-treated with 1-Methyl-3-isobutylxanthine co-treated with Indomethacin co-treated with bisphenol A] results in decreased expression of ACOT7 mRNA (PMID 28628672)
- [INS protein co-treated with Dexamethasone co-treated with 1-Methyl-3-isobutylxanthine co-treated with Indomethacin co-treated with bisphenol F] results in decreased expression of ACOT7 mRNA (PMID 28628672)
- [INS protein co-treated with Dexamethasone co-treated with 1-Methyl-3-isobutylxanthine co-treated with Indomethacin co-treated with bisphenol A] results in decreased expression of ACP4 mRNA (PMID 28628672)
- [INS protein co-treated with Dexamethasone co-treated with 1-Methyl-3-isobutylxanthine co-treated with Indomethacin] results in increased expression of ACSF2 mRNA (PMID 28628672)
- [INS protein co-treated with Dexamethasone co-treated with 1-Methyl-3-isobutylxanthine co-treated with Indomethacin co-treated with bisphenol A] results in decreased expression of ACSL1 mRNA (PMID 28628672)
- [INS protein co-treated with Dexamethasone co-treated with 1-Methyl-3-isobutylxanthine co-treated with Indomethacin co-treated with bisphenol F] results in decreased expression of ACSL1 mRNA (PMID 28628672)
- [INS protein co-treated with Dexamethasone co-treated with 1-Methyl-3-isobutylxanthine co-treated with Indomethacin] results in increased expression of ACSL1 mRNA (PMID 28628672)
- [INS protein co-treated with Dexamethasone co-treated with 1-Methyl-3-isobutylxanthine co-treated with Indomethacin] results in increased expression of ACSS2 mRNA (PMID 28628672)
- [1-Methyl-3-isobutylxanthine co-treated with Dexamethasone co-treated with INS protein] inhibits the reaction [TGFB1 protein results in increased expression of ACTA2 mRNA] (PMID 26435214, 26806094)
- [1-Methyl-3-isobutylxanthine co-treated with Dexamethasone co-treated with INS protein] inhibits the reaction [TGFB1 protein results in increased expression of ACTA2 protein] (PMID 26435214, 26806094)
- NLRC5 protein inhibits the reaction [[1-Methyl-3-isobutylxanthine co-treated with Dexamethasone co-treated with INS protein] inhibits the reaction [TGFB1 protein results in increased expression of ACTA2 mRNA]] (PMID 26806094)
- NLRC5 protein inhibits the reaction [[1-Methyl-3-isobutylxanthine co-treated with Dexamethasone co-treated with INS protein] inhibits the reaction [TGFB1 protein results in increased expression of ACTA2 protein]] (PMID 26806094)
- SIRT1 protein promotes the reaction [[1-Methyl-3-isobutylxanthine co-treated with Dexamethasone co-treated with INS protein] inhibits the reaction [TGFB1 protein results in increased expression of ACTA2 protein]] (PMID 26435214)
- [INS protein co-treated with Dexamethasone co-treated with 1-Methyl-3-isobutylxanthine co-treated with Indomethacin co-treated with bisphenol A] results in decreased expression of ACTN1 mRNA (PMID 28628672)
- [INS protein co-treated with Dexamethasone co-treated with 1-Methyl-3-isobutylxanthine co-treated with Indomethacin co-treated with bisphenol F] results in increased expression of ACTR1A mRNA (PMID 28628672)
- [INS protein co-treated with Dexamethasone co-treated with 1-Methyl-3-isobutylxanthine co-treated with Indomethacin co-treated with bisphenol F] results in increased expression of ACTR2 mRNA (PMID 28628672)
- [INS protein co-treated with Dexamethasone co-treated with 1-Methyl-3-isobutylxanthine co-treated with Indomethacin co-treated with bisphenol A] results in decreased expression of ACTR3 mRNA (PMID 28628672)
- [INS protein co-treated with Dexamethasone co-treated with 1-Methyl-3-isobutylxanthine co-treated with Indomethacin co-treated with bisphenol F] results in increased expression of ACTR6 mRNA (PMID 28628672)
- [INS protein co-treated with Dexamethasone co-treated with 1-Methyl-3-isobutylxanthine co-treated with Indomethacin co-treated with bisphenol A] results in decreased expression of ACVR1C mRNA (PMID 28628672)
- [INS protein co-treated with Dexamethasone co-treated with 1-Methyl-3-isobutylxanthine co-treated with Indomethacin] results in increased expression of ACVR1C mRNA (PMID 28628672)
- [INS protein co-treated with Dexamethasone co-treated with 1-Methyl-3-isobutylxanthine co-treated with Indomethacin co-treated with bisphenol A] results in increased expression of ACVRL1 mRNA (PMID 28628672)
- [INS protein co-treated with Dexamethasone co-treated with 1-Methyl-3-isobutylxanthine co-treated with Indomethacin co-treated with bisphenol F] results in increased expression of ADA mRNA (PMID 28628672)
- [INS protein co-treated with Dexamethasone co-treated with 1-Methyl-3-isobutylxanthine co-treated with Indomethacin co-treated with bisphenol A] results in decreased expression of ADAM15 mRNA (PMID 28628672)
- [INS protein co-treated with Dexamethasone co-treated with 1-Methyl-3-isobutylxanthine co-treated with Indomethacin co-treated with bisphenol F] results in increased expression of ADAM17 mRNA (PMID 28628672)
- [INS protein co-treated with Dexamethasone co-treated with 1-Methyl-3-isobutylxanthine co-treated with Indomethacin] results in decreased expression of ADAM19 mRNA (PMID 28628672)
- [INS protein co-treated with Dexamethasone co-treated with 1-Methyl-3-isobutylxanthine co-treated with Indomethacin co-treated with bisphenol A] results in increased expression of ADAMTS9 mRNA (PMID 28628672)
- [INS protein co-treated with Dexamethasone co-treated with 1-Methyl-3-isobutylxanthine co-treated with Indomethacin] results in increased expression of ADAMTS9 mRNA (PMID 28628672)
- [INS protein co-treated with Dexamethasone co-treated with 1-Methyl-3-isobutylxanthine co-treated with Indomethacin co-treated with bisphenol F] results in decreased expression of ADAMTSL1 mRNA (PMID 28628672)
- [INS protein co-treated with Dexamethasone co-treated with 1-Methyl-3-isobutylxanthine co-treated with Indomethacin co-treated with bisphenol S] results in decreased expression of ADAMTSL1 mRNA (PMID 28628672)
- [INS protein co-treated with Dexamethasone co-treated with 1-Methyl-3-isobutylxanthine co-treated with Indomethacin co-treated with bisphenol S] results in increased expression of ADCY1 mRNA (PMID 28628672)
- [INS protein co-treated with Dexamethasone co-treated with 1-Methyl-3-isobutylxanthine co-treated with Indomethacin co-treated with bisphenol A] results in increased expression of ADCY3 mRNA (PMID 28628672)
- [INS protein co-treated with Dexamethasone co-treated with 1-Methyl-3-isobutylxanthine co-treated with Indomethacin co-treated with bisphenol A] results in decreased expression of ADCY4 mRNA (PMID 28628672)
- [INS protein co-treated with Dexamethasone co-treated with 1-Methyl-3-isobutylxanthine co-treated with Indomethacin co-treated with bisphenol F] results in decreased expression of ADCY4 mRNA (PMID 28628672)
- [INS protein co-treated with Dexamethasone co-treated with 1-Methyl-3-isobutylxanthine co-treated with Indomethacin co-treated with bisphenol S] results in decreased expression of ADCY4 mRNA (PMID 28628672)
- [INS protein co-treated with Dexamethasone co-treated with 1-Methyl-3-isobutylxanthine co-treated with Indomethacin co-treated with bisphenol A] results in decreased expression of ADCY6 mRNA (PMID 28628672)
- [INS protein co-treated with Dexamethasone co-treated with 1-Methyl-3-isobutylxanthine co-treated with Indomethacin co-treated with bisphenol F] results in decreased expression of ADCY6 mRNA (PMID 28628672)
- [INS protein co-treated with Dexamethasone co-treated with 1-Methyl-3-isobutylxanthine co-treated with Indomethacin co-treated with bisphenol S] results in decreased expression of ADCY6 mRNA (PMID 28628672)
- [INS protein co-treated with Dexamethasone co-treated with 1-Methyl-3-isobutylxanthine co-treated with Indomethacin co-treated with bisphenol A] results in increased expression of ADD3 mRNA (PMID 28628672)
- [INS protein co-treated with Dexamethasone co-treated with 1-Methyl-3-isobutylxanthine co-treated with Indomethacin co-treated with bisphenol A] results in increased expression of ADGRD1 mRNA (PMID 28628672)
- [Dexamethasone co-treated with 8-Bromo Cyclic Adenosine Monophosphate co-treated with 1-Methyl-3-isobutylxanthine] results in increased expression of ADGRF5 mRNA (PMID 16997883)
- [INS protein co-treated with Dexamethasone co-treated with 1-Methyl-3-isobutylxanthine co-treated with Indomethacin co-treated with bisphenol A] results in decreased expression of ADGRL2 mRNA (PMID 28628672)
- [INS protein co-treated with Dexamethasone co-treated with 1-Methyl-3-isobutylxanthine co-treated with Indomethacin] results in increased expression of ADH1A mRNA (PMID 28628672)
- [INS protein co-treated with Dexamethasone co-treated with 1-Methyl-3-isobutylxanthine co-treated with Indomethacin] results in increased expression of ADH1C mRNA (PMID 28628672)
- [INS protein co-treated with Dexamethasone co-treated with 1-Methyl-3-isobutylxanthine co-treated with Indomethacin] results in increased expression of ADH4 mRNA (PMID 28628672)
- [INS protein co-treated with Dexamethasone co-treated with 1-Methyl-3-isobutylxanthine co-treated with Indomethacin co-treated with bisphenol A] results in increased expression of ADHFE1 mRNA (PMID 28628672)
- 17 alpha-Hydroxyprogesterone Caproate inhibits the reaction [[Dexamethasone co-treated with Rosiglitazone co-treated with 1-Methyl-3-isobutylxanthine co-treated with INS protein] results in increased expression of and results in increased secretion of ADIPOQ protein] (PMID 29782964)
- 17-alpha-Hydroxyprogesterone inhibits the reaction [[Dexamethasone co-treated with Rosiglitazone co-treated with 1-Methyl-3-isobutylxanthine co-treated with INS protein] results in increased expression of and results in increased secretion of ADIPOQ protein] (PMID 29782964)
- 2-chloro-5-nitrobenzanilide inhibits the reaction [[Dexamethasone co-treated with Rosiglitazone co-treated with 1-Methyl-3-isobutylxanthine co-treated with INS protein] results in increased expression of and results in increased secretion of ADIPOQ protein] (PMID 29782964)
- 2-chloro-5-nitrobenzanilide inhibits the reaction [Pioglitazone promotes the reaction [[Dexamethasone co-treated with 1-Methyl-3-isobutylxanthine co-treated with INS protein] results in increased secretion of ADIPOQ protein]] (PMID 31016361)
- 2-chloro-5-nitrobenzanilide promotes the reaction [[Dexamethasone co-treated with 1-Methyl-3-isobutylxanthine co-treated with INS protein] results in increased secretion of ADIPOQ protein] (PMID 31016361)
- aloe emodin inhibits the reaction [1-Methyl-3-isobutylxanthine results in decreased expression of ADIPOQ mRNA] (PMID 22645054)
- avobenzone promotes the reaction [[Dexamethasone co-treated with 1-Methyl-3-isobutylxanthine co-treated with INS protein] results in increased expression of ADIPOQ mRNA] (PMID 31016361)
- avobenzone promotes the reaction [[Dexamethasone co-treated with 1-Methyl-3-isobutylxanthine co-treated with INS protein] results in increased secretion of ADIPOQ protein] (PMID 31016361)
- avobenzone promotes the reaction [[Glucose co-treated with Dexamethasone co-treated with 1-Methyl-3-isobutylxanthine co-treated with INS1 protein] results in increased expression of ADIPOQ mRNA] (PMID 32407875)
- avobenzone promotes the reaction [[Glucose co-treated with Dexamethasone co-treated with 1-Methyl-3-isobutylxanthine co-treated with INS1 protein] results in increased expression of ADIPOQ protein] (PMID 32407875)
- bis(2-ethylhexyl) 2,3,4,5-tetrabromophthalate inhibits the reaction [[Dexamethasone co-treated with Rosiglitazone co-treated with 1-Methyl-3-isobutylxanthine co-treated with INS protein] results in increased expression of and results in increased secretion of ADIPOQ protein] (PMID 29782964)
- bisphenol A promotes the reaction [[Dexamethasone co-treated with 1-Methyl-3-isobutylxanthine co-treated with INS protein] results in increased secretion of ADIPOQ protein] (PMID 31016361)
- BQ 610 affects the reaction [sodium arsenite inhibits the reaction [[Dexamethasone co-treated with 1-Methyl-3-isobutylxanthine co-treated with INS protein] results in increased expression of ADIPOQ mRNA]] (PMID 23152186)
- butylbenzyl phthalate promotes the reaction [[Dexamethasone co-treated with 1-Methyl-3-isobutylxanthine co-treated with INS protein] results in increased expression of and results in increased secretion of ADIPOQ protein] (PMID 34864131)
- butylbenzyl phthalate promotes the reaction [[Dexamethasone co-treated with 1-Methyl-3-isobutylxanthine co-treated with INS protein] results in increased secretion of ADIPOQ protein] (PMID 31016361)
- butylbenzyl phthalate promotes the reaction [[Glucose co-treated with Dexamethasone co-treated with 1-Methyl-3-isobutylxanthine co-treated with INS1 protein] results in increased expression of ADIPOQ protein] (PMID 32407875)
- butylparaben promotes the reaction [[Dexamethasone co-treated with 1-Methyl-3-isobutylxanthine co-treated with INS protein] results in increased secretion of ADIPOQ protein] (PMID 31016361)
- [Corticosterone co-treated with Rosiglitazone co-treated with 1-Methyl-3-isobutylxanthine co-treated with INS protein] results in increased expression of and results in increased secretion of ADIPOQ protein (PMID 29782964)
- Cyproterone Acetate inhibits the reaction [[Dexamethasone co-treated with Rosiglitazone co-treated with 1-Methyl-3-isobutylxanthine co-treated with INS protein] results in increased expression of and results in increased secretion of ADIPOQ protein] (PMID 29782964)
- [dexamethasone 21-phosphate co-treated with Rosiglitazone co-treated with 1-Methyl-3-isobutylxanthine co-treated with INS protein] results in increased expression of and results in increased secretion of ADIPOQ protein (PMID 29782964)
- [Dexamethasone co-treated with 1-Methyl-3-isobutylxanthine co-treated with INS protein] results in increased expression of ADIPOQ mRNA (PMID 23152186, 31016361, 34864131)
- [Dexamethasone co-treated with 1-Methyl-3-isobutylxanthine co-treated with INS protein] results in increased expression of and results in increased secretion of ADIPOQ protein (PMID 34864131)
- [Dexamethasone co-treated with 1-Methyl-3-isobutylxanthine co-treated with INS protein] results in increased secretion of ADIPOQ protein (PMID 31016361)
- [Dexamethasone co-treated with 1-Methyl-3-isobutylxanthine] results in increased expression of ADIPOQ mRNA (PMID 19186324)
- [Dexamethasone co-treated with Rosiglitazone co-treated with 1-Methyl-3-isobutylxanthine co-treated with INS protein] results in increased expression of and results in increased secretion of ADIPOQ protein (PMID 29782964)
- Dicamba inhibits the reaction [[Dexamethasone co-treated with Rosiglitazone co-treated with 1-Methyl-3-isobutylxanthine co-treated with INS protein] results in increased expression of and results in increased secretion of ADIPOQ protein] (PMID 29782964)
- Diethylhexyl Phthalate promotes the reaction [[Dexamethasone co-treated with 1-Methyl-3-isobutylxanthine co-treated with INS protein] results in increased expression of ADIPOQ mRNA] (PMID 34864131)
- Diethylhexyl Phthalate promotes the reaction [[Dexamethasone co-treated with 1-Methyl-3-isobutylxanthine co-treated with INS protein] results in increased expression of and results in increased secretion of ADIPOQ protein] (PMID 34864131)
- Diethylhexyl Phthalate promotes the reaction [[Dexamethasone co-treated with 1-Methyl-3-isobutylxanthine co-treated with INS protein] results in increased secretion of ADIPOQ protein] (PMID 31016361)
- Diethylhexyl Phthalate promotes the reaction [[Glucose co-treated with Dexamethasone co-treated with 1-Methyl-3-isobutylxanthine co-treated with INS1 protein] results in increased expression of ADIPOQ protein] (PMID 32407875)
- diethyl sulfate inhibits the reaction [[Dexamethasone co-treated with Rosiglitazone co-treated with 1-Methyl-3-isobutylxanthine co-treated with INS protein] results in increased expression of and results in increased secretion of ADIPOQ protein] (PMID 29782964)
- dioxybenzone promotes the reaction [[Glucose co-treated with Dexamethasone co-treated with 1-Methyl-3-isobutylxanthine co-treated with INS1 protein] results in increased expression of ADIPOQ mRNA] (PMID 32407875)
- dioxybenzone promotes the reaction [[Glucose co-treated with Dexamethasone co-treated with 1-Methyl-3-isobutylxanthine co-treated with INS1 protein] results in increased expression of ADIPOQ protein] (PMID 32407875)
- Equilin inhibits the reaction [[Dexamethasone co-treated with Rosiglitazone co-treated with 1-Methyl-3-isobutylxanthine co-treated with INS protein] results in increased expression of and results in increased secretion of ADIPOQ protein] (PMID 29782964)
- [Glucose co-treated with Dexamethasone co-treated with 1-Methyl-3-isobutylxanthine co-treated with INS1 protein] results in increased expression of ADIPOQ mRNA (PMID 32407875)
- [Glucose co-treated with Dexamethasone co-treated with 1-Methyl-3-isobutylxanthine co-treated with INS1 protein] results in increased expression of ADIPOQ protein (PMID 32407875)
- [INS protein co-treated with 1-Methyl-3-isobutylxanthine co-treated with Dexamethasone co-treated with Rosiglitazone] results in increased expression of ADIPOQ mRNA (PMID 31596606)
- [INS protein co-treated with 1-Methyl-3-isobutylxanthine co-treated with Dexamethasone co-treated with Rosiglitazone] results in increased expression of ADIPOQ protein (PMID 31596606)
- [INS protein co-treated with Dexamethasone co-treated with 1-Methyl-3-isobutylxanthine co-treated with Indomethacin] results in increased expression of ADIPOQ mRNA (PMID 28628672)
- [Melengestrol Acetate co-treated with Rosiglitazone co-treated with 1-Methyl-3-isobutylxanthine co-treated with INS protein] results in increased expression of and results in increased secretion of ADIPOQ protein (PMID 29782964)
- Melengestrol Acetate inhibits the reaction [[Dexamethasone co-treated with Rosiglitazone co-treated with 1-Methyl-3-isobutylxanthine co-treated with INS protein] results in increased expression of and results in increased secretion of ADIPOQ protein] (PMID 29782964)
- Mifepristone inhibits the reaction [[Dexamethasone co-treated with Rosiglitazone co-treated with 1-Methyl-3-isobutylxanthine co-treated with INS protein] results in increased expression of and results in increased secretion of ADIPOQ protein] (PMID 29782964)
- N-dichlorofluoromethylthio-N',N'-dimethyl-N-p-tolylsulfamide inhibits the reaction [[Dexamethasone co-treated with Rosiglitazone co-treated with 1-Methyl-3-isobutylxanthine co-treated with INS protein] results in increased expression of and results in increased secretion of ADIPOQ protein] (PMID 29782964)
- Norethindrone inhibits the reaction [[Dexamethasone co-treated with Rosiglitazone co-treated with 1-Methyl-3-isobutylxanthine co-treated with INS protein] results in increased expression of and results in increased secretion of ADIPOQ protein] (PMID 29782964)
